FAM120A: innate immunity interactions
Curated in InnateDB. Organism: Homo sapiens.

- BMI1 physically associates with FAM120A (physical association). coimmunoprecipitation, epithelial cell, prostate gland, PMID 24457600